MNXR172868: aldehyde dehydrogenase (NAD(+))

Reaction: 2 NADH (MNXM10) + 4 ALDH (MNXM1100207) = Enzyme-ligand complex (MNXM162296)
Not balanced or not checked.
EC numbers: 1.2.1.3 (aldehyde dehydrogenase (NAD(+)))

The same reaction in each source database:
- SABIO-RK 15093: 2 NADH + 4 ALDH = Enzyme-ligand complex
